Pathway figure: Reduced PARP1 as a Serum Biomarker for Graft Rejection in Kidney Transplantation
Paper: Reduced PARP1 as a Serum Biomarker for Graft Rejection in Kidney Transplantation. Meera Srivastava, et al. J Proteomics Bioinform. 2015;8(2):031-038. PMC4780413, F6
Automatic matches of the figure's words to Homo sapiens gene names (unchecked): SF, LAT, PTPRZ1, FADD, LAMP1, CYBB, SYCP3, ITGB3, PDCL, AR, NEUROG1, LSP1, PSMC5, CP, IKBKB, MCL1, RAP1GAP, GPHN, MAPK1, MATK, STMN1, PARP1, RBBP4, DLGAP1, CDKN1C, ABL1, STXBP5, SRP54, CSE1L, NME1, ZNF423, TSNAX, NEK3, WASF1, CCNE1, LYN, MAPK3, FAS, IL2, IFNG, TNF, IL6, IL1B, GZMB, IL4, NR3C2, ATM, GSK3B, FASLG, NOS2, HMOX1, ATF3, PSAP, ICAM1, ACHE, HGF, AGT, TGFB1, PSEN2, SMAD7, EP300, PTGS2, DUSP1, TFF3, TP53, PDPK1, IGF1, DDIT3, BCL2, SELP, CTNNB1, AIRE

Caption: Panel A. Along with GenePattern-based identification of candidate markers for stable function (SF) and rejection/injury (AR, CGI, and common AR-CGI), we used IPA for data mining on their interrelations and connections to the kidney-specific functions and the allograft-related signaling. Abbreviations for overlays: BM: biomarker; CP–canonical pathway, Fx–function, and Tx–toxicology list. Abbreviations for interactions (Panel A): A–activation; E–expression; I–inhibition; L–localization; RB–regulation of binding; P–phosphorylation; PP–protein-protein interactions; and T–transcription. Panel A designates possible interactions and their up-(pink) or down- (blue) regulation in corresponding marker category. Panel B shows possible interactions between the major identified marker PARP1 and its multiple interacting partners that can be related to the graft pathophysiology (PARP1, MAPK1 and NFATC1 highlighted). Both networks (Panels A and B) are created using Path Designer, IPA and are shown with the Role of NFAT in Regulation of the Immune Response Signaling and other kidney graft-related overlays.
